# glycosyl-4,4'-diaponeurosporenoate acyltransferase
KEGG ortholog K10212
Symbol: crtO
EC: 2.3.1.-

## Reactions catalysed
  Glucosyl-4,4'-diaponeurosporenoate <=> Staphyloxanthin (R07656)

## Pathways
  Carotenoid biosynthesis (map00906)
  Metabolic pathways (map01100)
  Biosynthesis of secondary metabolites (map01110)

## Modules
  Staphyloxanthin biosynthesis, bacteria, farnesyl-PP => staphyloxanthin (M01038)

## References
  Pelz A et al. Structure and biosynthesis of staphyloxanthin from Staphylococcus aureus. J Biol Chem 280:32493-8 (2005) doi:10.1074/jbc.M505070200
